Pathway figure: Non-coding RNAs in radiosensitivity of colorectal cancer: A narrative review
Paper: Role of non-coding RNAs in radiosensitivity of colorectal cancer: A narrative review. Chun-Ming Huang, et al. Front Oncol. 2022;12:889658. PMC9354854, F1

Caption: Mechanisms of ncRNAs contributing to CRC cell radiosensitivity. Radiation induces several types of DNA damage, and double-strand breaks (DSBs) are lethal. DNA damage activates the DNA damage repair pathway and the homologous recombination (HR) and the non-homologous end joining (NHEJ) are the most classic mechanisms for DSB repair. DNA damage repair results in two pathways: apoptosis and DNA repair, which lead to radiosensitivity or radioresistance. LncRNAs and circRNAs downregulate the expression levels of miRNA-targeted mRNAs by sponging their targeted miRNAs. mRNAs can directly regulate the DNA damage repair and indirectly modulate repair mechanisms through several onco-signaling pathways, such as Wnt/β-catenin, epithelial-mesenchymal transition (EMT), and DNA damage response. Taken together, the lncRNA-miRNA-mRNA and circRNA-miRNA-mRNA interaction networks modulate the radiosensitivity of CRC cells by regulating DNA damage repair pathways.
